Molecular mechanism of areca nut-mediated TGFB activation and collagen dysregulation
The multistep progression of areca nut-induced oral cancer: a mechanistic roadmap from pathogenesis to precision therapy. Na Yu, et al. Life Med. 2026 Apr;5(2). PMC13148401, F5

Molecular mechanism of areca nut-mediated TGF-β activation and collagen dysregulation. Areca nut polyphenols and alkaloids directly activate TGF-β/SMAD pathway, promoting SMAD2 phosphorylation and pro-fibrotic factor THBS1 (thrombospondin-1) expression. Arecoline triggers intracellular Ca2+ release and ROS generation via M4 muscarinic receptor, activating CaMKII–JNK–ATF2/c-Jun axis to upregulate TGF-β2 transcription to form autocrine amplification loop. Meanwhile, arecoline-stimulated miR-17-5p-rich exosomes enhance TGF-β receptor stability by inhibiting Smad7/WWP1. Sustained TGF-β activation induces α-SMA positive myofibroblast transformation. The transcription factor ZEB1 (induced by arecoline and inflammatory factors) directly binds α-SMA promoter, cooperating with the lncRNA LINC00084 (antagonizing miR-204-mediated ZEB1 suppression) to exacerbate this process. In terms of collagen metabolism imbalance, ANE and arecoline promote collagen Col1A1 expression through TGF-β1. High copper ions (Cu2+) concentrations activate PI3K/AKT to upregulate LOX family, catalyze collagen cross-linking, and enhance ECM stiffness. Collagen degradation is inhibited by multiple mechanisms: (1) TIMP-1/TIMP-2 inhibit MMP activity; (2) TGF-β1 induces PAI-1 to block the plasmin-MMP activation cascade; (3) areca nut polyphenols directly promote collagen cross-linking to resist enzymatic hydrolysis. ECM remodeling and cell contraction activate the PLC/IP3/Ca2+ pathway and Rho/ROCK through ANE, triggering CaMKII/myosin light chain (MLC) phosphorylation to cause abnormal contraction of fibroblasts, forming a positive feedback loop with ECM sclerosis

Automatic matches of the figure's words to Homo sapiens gene names (unchecked): TGFBR1, ZEB1, WWP1, ATF2, MTOR, PLG, S100A4
